RHEA:61920: (2R,4S)-ketoconazole(in) + ATP + H2O = (2R,4S)-ketoconazole(out) + ADP + phosphate + H(+)

Participants:
- (2R,4S)-ketoconazole (inside): CHEBI:48336; formula C26H28Cl2N4O4, charge 0; SMILES CC(=O)N1CCN(c2ccc(OC[C@H]3CO[C@](Cn4ccnc4)(c4ccc(Cl)cc4Cl)O3)cc2)CC1
- ATP [ATP(4−)]: CHEBI:30616; formula C10H12N5O13P3, charge -4; SMILES Nc1ncnc2c1ncn2[C@@H]1O[C@H](COP(=O)([O-])OP(=O)([O-])OP(=O)([O-])[O-])[C@@H](O)[C@H]1O
- H2O [water]: CHEBI:15377; formula H2O, charge 0; SMILES O
- (2R,4S)-ketoconazole (outside): CHEBI:48336; formula C26H28Cl2N4O4, charge 0; SMILES CC(=O)N1CCN(c2ccc(OC[C@H]3CO[C@](Cn4ccnc4)(c4ccc(Cl)cc4Cl)O3)cc2)CC1
- ADP [ADP(3−)]: CHEBI:456216; formula C10H12N5O10P2, charge -3; SMILES Nc1ncnc2c1ncn2[C@@H]1O[C@H](COP(=O)([O-])OP(=O)([O-])[O-])[C@@H](O)[C@H]1O
- phosphate [hydrogenphosphate]: CHEBI:43474; formula HO4P, charge -2; SMILES O=P([O-])([O-])O
- H(+) [hydron]: CHEBI:15378; formula H, charge 1; SMILES [H+]
Reaction SMILES (left to right): CC(=O)N1CCN(C2=CC=C(OC[C@H]3CO[C@](CN4C=CN=C4)(C4=CC=C(Cl)C=C4Cl)O3)C=C2)CC1.NC1=NC=NC2=C1N=CN2[C@@H]1O[C@H](COP(=O)([O-])OP(=O)([O-])OP(=O)([O-])[O-])[C@@H](O)[C@H]1O.[H]O[H]>>CC(=O)N1CCN(C2=CC=C(OC[C@H]3CO[C@](CN4C=CN=C4)(C4=CC=C(Cl)C=C4Cl)O3)C=C2)CC1.NC1=NC=NC2=C1N=CN2[C@@H]1O[C@H](COP(=O)([O-])OP(=O)([O-])[O-])[C@@H](O)[C@H]1O.O=P([O-])([O-])O.[H+]
Status: approved, transport across a membrane, chemically balanced.

Enzymes curated in Swiss-Prot (1 proteins, 1 organisms):
- Trichophyton rubrum (strain ATCC MYA-4607 / CBS 118892) (Athlete's foot fungus): MDR3, ABC multidrug transporter MDR3 (F2SG60; physiological direction left-to-right; experimental; PMID:31501141)

Literature: PMID:31501141
